Regulon: CtsR regulon
Species: Streptococcus suis 05ZYH33
Database: RegPrecise 3
Biological process: Heat shock response
Effector: Heat shock
Regulator family: CtsR
Regulator locus tag: SSU05_1976
Regulog: CtsR - Streptococcaceae
Regulator type: Transcription factor
Regulation mode: repressor
Size: 10 genes in 4 operons
Method: comparative genomics reconstruction; positions are relative to the first gene's start codon

Regulated operons:
- clpP-clpP. Site: TTTTTATTGACCAATTTTGACTAT at -67 (score 6.1). Genes: clpP (SSU05_1551): ATP-dependent Clp protease proteolytic subunit (EC 3.4.21.92); clpP (SSU05_1550): ATP-dependent Clp protease proteolytic subunit (EC 3.4.21.92).
- ctsR-clpC. Site: ATGGTCAAAGATAGTCAAAGAAAG at -34 (score -0.9). Genes: ctsR (SSU05_1976): Stress and heat shock response transcriptional regulator CtsR, CtsR family; clpC (SSU05_1975): ATP-dependent Clp protease ATP-binding subunit ClpC.
- groS-groL-groL. Site: ATGTTCTTGACTATTTTTGACCAA at -66 (score 6.5). Genes: groS (SSU05_0147): Heat shock protein 60 family co-chaperone GroES; groL (SSU05_0148): Heat shock protein 60 family chaperone GroEL; groL (SSU05_0149): Heat shock protein 60 family chaperone GroEL.
- clpL-clpL-clpL. Site: AAACTATTGACTTTTACTGACCAA at -254 (score 6.1). Genes: clpL (SSU05_0389): ATP-dependent Clp protease, ATP-binding subunit; clpL (SSU05_0390): ATP-dependent Clp protease, ATP-binding subunit; clpL (SSU05_0391): ATP-dependent Clp protease, ATP-binding subunit.
